Reaction: a reduced flavin + 3-epi-6-deoxocathasterone + O2 = an oxidized flavin + 6-deoxotyphasterol + H2O
Not balanced or not checked.
Compounds:
- a reduced flavin (MNXM728238; chebi:62787), C12H11N4O2*, charge 0, SMILES [*]N1C2=CC(C)=C(C)C=C2NC2=C1NC(=O)NC2=O
- 3-epi-6-deoxocathasterone (MNXM732999; chebi:59410), C28H50O2, charge 0, SMILES CC(C)[C@H](C)C[C@H](O)[C@@H](C)[C@H]1CC[C@H]2[C@@H]3CC[C@H]4C[C@H](O)CC[C@]4(C)[C@H]3CC[C@]12C
- O2 (MNXM735438; chebi:15379), O2, charge 0, SMILES O=O
- an oxidized flavin (MNXM729100; chebi:60531), C12H8N4O2*, charge -1, SMILES [*]N1C2=CC(C)=C(C)C=C2N=C2C(=O)[N-]C(=O)N=C21
- 6-deoxotyphasterol (MNXM732428; chebi:20717), C28H50O3, charge 0, SMILES CC(C)[C@H](C)[C@@H](O)[C@H](O)[C@@H](C)[C@H]1CC[C@H]2[C@@H]3CC[C@H]4C[C@H](O)CC[C@]4(C)[C@H]3CC[C@]12C
- H2O (WATER; mnx:WATER), H2O, charge 0, SMILES [H]O[H]

The same reaction in each source database:
- MetaCyc: 3-epi-6-deoxocathasterone + a reduced [NADPH-hemoprotein reductase] + dioxygen => 6-deoxotyphasterol + an oxidized [NADPH-hemoprotein reductase] + H2O

Names: 22alpha-hydroxysteroid 23-monooxygenase
EC numbers: 1.14.14.147 (22alpha-hydroxysteroid 23-monooxygenase)
Source identifiers: MetaCyc RXN-11531
MetaNetX MNXR150086
